Pathway: nitric oxide reduction
Organism: Pectobacterium atrosepticum (strain SCRI 1043 / ATCC BAA-672) (Erwinia carotovora subsp. atroseptica)

Class: Nitrogen metabolism

Member: Anaerobic nitric oxide reductase transcription regulator NorR, gene norR (ECA0903), UniProt Q6D8R9
  Function: Required for the expression of anaerobic nitric oxide (NO) reductase, acts as a transcriptional activator for at least the norVW operon. Activation also requires sigma-54.
  Evidence for the pathway: by sequence model
Member: Anaerobic nitric oxide reductase flavorubredoxin, gene norV (ECA0902), UniProt Q6D8S0
  Cofactors: Fe cation, FMN
  Location: Cytoplasm
  Function: Anaerobic nitric oxide reductase; uses NADH to detoxify nitric oxide (NO), protecting several 4Fe-4S NO-sensitive enzymes. Has at least 2 reductase partners, only one of which (NorW, flavorubredoxin reductase) has been identified. NO probably binds to the di-iron center; electrons enter from the NorW at rubredoxin and are transferred sequentially to the FMN center and the di-iron center. Also able to function as an aerobic oxygen reductase.
  Evidence for the pathway: by sequence model
Member: Nitric oxide reductase FlRd-NAD(+) reductase, gene norW (ECA0901), UniProt Q6D8S1, EC 1.18.1.-
  2 reduced [nitric oxide reductase rubredoxin domain] + NAD(+) + H(+) = 2 oxidized [nitric oxide reductase rubredoxin domain] + NADH [RHEA:42960]
  Cofactors: FAD
  Location: Cytoplasm
  Evidence for the pathway: by sequence model
